SURF1: pathway-derived functional interactions
Reactome functional interaction network. Organism: Homo sapiens.

- SURF1 is acted on by [activation] HIGD1A, HIGD2A, RAB5IF.
- SURF1 is acted on by [catalysis, same complex, shared input] COA3.
- SURF1 is acted on by [catalysis] COA5, COQ10A, COQ10B, COX11, COX15, COX16, COX19, SCO1, SCO2.
- SURF1 is functionally linked, without direction, to [same complex, shared input] COX4I1, COX4I2, COX5A, COX6C, COX7B, COX7C, COX8A, COX8C, MT-CO1, MT-CO2, TIMM21.
- SURF1 is functionally linked, without direction, to [same complex] CMC1, COA1, COX14, SMIM20.
- SURF1 is functionally linked, without direction, to [same reaction] PET100, PET117, PNKD, TACO1, TMEM223.
- SURF1 is functionally linked, without direction, to [shared input] COX17, COX6A1, COX6A2, COX6B1, COX6B2, COX7A1, COX7A2, COX7A2L, MT-CO3, NDUFA4.